Organism: Xanthomonas euvesicatoria pv. vesicatoria (strain 85-10) (Xanthomonas campestris pv. vesicatoria)

Sub-pathway: N-acetyl-alpha-D-glucosamine 1-phosphate from alpha-D-glucosamine 6-phosphate (route II)
Step 2 of 2: Bifunctional protein GlmU, gene glmU (XCV3762), UniProt Q3BP20, EC 2.7.7.23, 2.3.1.157
  alpha-D-glucosamine 1-phosphate + acetyl-CoA = N-acetyl-alpha-D-glucosamine 1-phosphate + CoA + H(+) [RHEA:13725]
  N-acetyl-alpha-D-glucosamine 1-phosphate + UTP + H(+) = UDP-N-acetyl-alpha-D-glucosamine + diphosphate [RHEA:13509]
  Cofactors: Mg(2+)
  Location: Cytoplasm
  Function: Catalyzes the last two sequential reactions in the de novo biosynthetic pathway for UDP-N-acetylglucosamine (UDP-GlcNAc). The C-terminal domain catalyzes the transfer of acetyl group from acetyl coenzyme A to glucosamine-1-phosphate (GlcN-1-P) to produce N-acetylglucosamine-1-phosphate (GlcNAc-1-P), which is converted into UDP-GlcNAc by the transfer of uridine 5-monophosphate (from uridine 5-triphosphate), a reaction catalyzed by the N-terminal domain.
  Evidence for the pathway: by sequence model

Sub-pathway: UDP-N-acetyl-alpha-D-glucosamine from N-acetyl-alpha-D-glucosamine 1-phosphate
Step 1 of 1: Bifunctional protein GlmU, gene glmU (XCV3762), UniProt Q3BP20, EC 2.7.7.23, 2.3.1.157
  alpha-D-glucosamine 1-phosphate + acetyl-CoA = N-acetyl-alpha-D-glucosamine 1-phosphate + CoA + H(+) [RHEA:13725]
  N-acetyl-alpha-D-glucosamine 1-phosphate + UTP + H(+) = UDP-N-acetyl-alpha-D-glucosamine + diphosphate [RHEA:13509]
  Cofactors: Mg(2+)
  Location: Cytoplasm
  Function: Catalyzes the last two sequential reactions in the de novo biosynthetic pathway for UDP-N-acetylglucosamine (UDP-GlcNAc). The C-terminal domain catalyzes the transfer of acetyl group from acetyl coenzyme A to glucosamine-1-phosphate (GlcN-1-P) to produce N-acetylglucosamine-1-phosphate (GlcNAc-1-P), which is converted into UDP-GlcNAc by the transfer of uridine 5-monophosphate (from uridine 5-triphosphate), a reaction catalyzed by the N-terminal domain.
  Evidence for the pathway: by sequence model

Pathway: UDP-N-acetyl-alpha-D-glucosamine biosynthesis (nucleotide-sugar biosynthesis) in Xanthomonas euvesicatoria pv. vesicatoria (strain 85-10) (Xanthomonas campestris pv. vesicatoria).
